Organism: Saccharomyces cerevisiae (strain ATCC 204508 / S288c) (Baker's yeast)

Sub-pathway: AMP from adenine
Step 1 of 1: Adenine phosphoribosyltransferase 1, gene APT1 (YML022W), UniProt P49435, EC 2.4.2.7
  AMP + diphosphate = 5-phospho-alpha-D-ribose 1-diphosphate + adenine [RHEA:16609] PMID:9864350
  Cofactors: Mg(2+)
  Location: Cytoplasm. Nucleus
Step 1 of 1: Adenine phosphoribosyltransferase 2, gene APT2 (YDR441C), UniProt P36973, EC 2.4.2.7
  AMP + diphosphate = 5-phospho-alpha-D-ribose 1-diphosphate + adenine [RHEA:16609]
  Location: Cytoplasm

Sub-pathway: AMP from adenosine
Step 1 of 1: Adenosine kinase, gene ADO1 (YJR105W), UniProt P47143, EC 2.7.1.20
  adenosine + ATP = AMP + ADP + H(+) [RHEA:20824] PMID:14558146
  Cofactors: Mg(2+)
  Function: ATP dependent phosphorylation of adenosine and other related nucleoside analogs to monophosphate derivatives. ADO1 does not play a major role in adenine utilization in yeast. Its physiological role could primarily be to recycle adenosine produced by the methyl cycle.

Pathway: AMP biosynthesis via salvage pathway (purine metabolism) in Saccharomyces cerevisiae (strain ATCC 204508 / S288c) (Baker's yeast).
